Cd46
Organism: Mus musculus
Protein name: Membrane cofactor protein

Receptors in cell-cell communication lists:
Jag1 (Protein jagged-1): listed by CellChatDB v2; most lists have ligand and receptor the other way round; CD46 signalling; cell-cell contact; PMID 23086448